MNXR131670: reaction in the MetaNetX namespace

Reaction: L-cystine-bis-glycine + H2O = 2 glycine + L-cysteine
Not balanced or not checked.
Compounds:
- L-cystine-bis-glycine (MNXM168103; chebi:143812), C10H18N4O6S2, charge 0, SMILES [NH3+][C@@H](CSSC[C@H]([NH3+])C(=O)NCC(=O)[O-])C(=O)NCC(=O)[O-]
- H2O (WATER; mnx:WATER), H2O, charge 0, SMILES [H]O[H]
- glycine (MNXM29; chebi:57305), C2H5NO2, charge 0, SMILES [NH3+]CC(=O)[O-]
- L-cysteine (MNXM738068; chebi:35235), C3H7NO2S, charge 0, SMILES [NH3+][C@@H](CS)C(=O)[O-]
EC numbers: 3.4.11.2 (membrane alanyl aminopeptidase); 3.4.13.19 (membrane dipeptidase)

The same reaction in each source database:
- SABIO-RK 13004: H2O + L-Cystinyl-bis-glycine = 2 Glycine + L-Cysteine
